# guaC

Organism: Bacillus subtilis 168
Source: DBTBS 4.1

Genes
Genes Synonyms Direction Genome position Function COG ID
guaC yumD + 3303042..3304022 COG0516F

Operon evidence: upstream and downstream genes are on the opposite strand
Reference: Genbank Z93939

Promoters

Binding factor Regulation Location Absolute position Binding seq.(cis-element) Experimental evidence
PurR Negative ND 3302981..3303033 TATATAAGGCGAACATTTCATATATTATACTTTTAAATATTCGTTTTTAGGAG Saxild HH, et al. (2001): HM DB RG

Terminator

Terminator sequence Absolute position Position from stop codon Free energy [kcal/mol] Downstream of
AAAAACGCCAAGTCAGCGGTTCTCCGCTTGAGTTGGCGTTTTCTGCTACTTCT
     >>>>>>>>>>>>>>    <<<<<<<<<<<<<<<
3304034..3304066
12..44
-20.9
guaC
